# PLL1, protein phosphatase 2C 29 (Arabidopsis thaliana)

Lipid-related gene in the LIPID MAPS Proteome Database (LMP011129). Gene ID 818102. UniProt O82302.

Synonyms: poltergeist like 1; T32F12.27; T32F12_27
Alternate names: protein phosphatase 2C 29
EC Number: 3.1.3.16
Summary: Encodes a protein most similar to the POLTERGEIST locus. Double mutant analysis of loss of function alleles indicate PLL1 functions redundantly with POL to regulate meristem size and pedicel length. Acts in a dose dependent manner with POL to suppress the clv1, clv2 and clv3 phenotypes.
Catalytic Activity: [a protein]-serine/threonine phosphate + H(2)O = [a protein]-serine/threonine + phosphate.
Cofactor: Name=Mg(2+); Xref=ChEBI:CHEBI:18420; Evidence={ECO:0000250}; Name=Mn(2+); Xref=ChEBI:CHEBI:29035; Evidence={ECO:0000250}; Note=Binds 2 magnesium or manganese ions per subunit. {ECO:0000250};
Disruption Phenotype: Loss-of-function mutant pll1-1 (T-DNA insertion) shows suppression of clavata mutant phenotypes. Redundant with POL. Pol and pll1 double mutant inis seedling lethal. {ECO:0000269 PubMed:17079273}.
Function: Involved in the regulation of pedicel length and of CLAVATA pathways controlling stem cell identity at shoot and flower meristems. {ECO:0000269 PubMed:16112663, ECO:0000269 PubMed:17079273}.
Similarity: Belongs to the PP2C family. {ECO:0000305}.
Similarity: Contains 1 PP2C-like domain. {ECO:0000305}.
Subcellular Location: Nucleus {ECO:0000305}.
Tissue Specificity: Expressed in roots, leaves, stems, inflorescences, flowers and developing vascular tissue. {ECO:0000269 PubMed:16112663}.
GO function: metal ion binding (IEA); phospholipid binding (IDA); phosphoprotein phosphatase activity (IEA)
GO process: maintenance of meristem identity (IGI); meristem structural organization (IGI); regulation of transcription, DNA-templated (IGI); unidimensional cell growth (IGI)
GO component: nucleus (IEA); plasma membrane (IDA)
Domains: Protein phosphatase 2C; Protein phosphatase 2C (PP2C)-like domain